Organism: Gallus gallus
Source: PhosphoSitePlus regulatory sites

Modified sites with a known effect (8):
- Y31 phosphorylation: FLTEETPySYPTGNH | function: molecular association, regulation | process: cytoskeletal reorganization | protein binding: CDK6 (induced); CRK (induced) | PMID 10825157; 12949231
- Y118 phosphorylation: ASEEEHVySFPNKQK | domain Paxillin | function: molecular association, regulation | process: cytoskeletal reorganization | protein binding: CDK6 (induced) | PMID 12949231
- S188 phosphorylation: HYVIPESsSSAGGKA | domain Paxillin | function: protein stabilization | process: cell motility, altered | note: promotes cell spreading by increasing the dynamics of membrane protrusions | PMID 17121676
- S190 phosphorylation: VIPESSSsAGGKAAP | domain Paxillin | function: protein stabilization | process: cell motility, altered | note: promotes cell spreading by increasing the dynamics of membrane protrusions | PMID 17121676
- S273 phosphorylation: ELDELMAsLSDFKFM | function: molecular association, regulation; protein conformation | process: cell motility, altered | protein binding: FAK (disrupted) | PMID 18092823
- T403 phosphorylation: VVTALDRtWHPEHFF | domain LIM | function: intracellular localization | process: cell adhesion, altered | PMID 9658172
- S457 phosphorylation: AILENYIsALNTLWH | domain LIM | function: intracellular localization | PMID 9658172
- S481 phosphorylation: FTPFINGsFFEHDGQ | domain LIM | function: intracellular localization | process: cell adhesion, altered | PMID 9658172

Protein: PXN (paxillin)
Protein type: Adaptor/scaffold; Cell adhesion; Cytoskeletal; Motility/polarity/chemotaxis
UniProt: P49024
